Organism: Shewanella baltica (strain OS223)

Sub-pathway: L-leucine from 3-methyl-2-oxobutanoate
Step 1 of 4: 2-isopropylmalate synthase, gene leuA (Sbal223_0411), UniProt B8E4K4, EC 2.3.3.13
  3-methyl-2-oxobutanoate + acetyl-CoA + H2O = (2S)-2-isopropylmalate + CoA + H(+) [RHEA:21524]
  Cofactors: Mn(2+)
  Location: Cytoplasm
  Function: Catalyzes the condensation of the acetyl group of acetyl-CoA with 3-methyl-2-oxobutanoate (2-ketoisovalerate) to form 3-carboxy-3-hydroxy-4-methylpentanoate (2-isopropylmalate).
  Evidence for the pathway: by sequence model
Step 2 of 4: 3-isopropylmalate dehydratase large subunit, gene leuC (Sbal223_0413), UniProt B8E4K6, EC 4.2.1.33
  (2R,3S)-3-isopropylmalate = (2S)-2-isopropylmalate [RHEA:32287]
  Cofactors: [4Fe-4S] cluster
  Evidence for the pathway: by sequence model
Step 2 of 4: 3-isopropylmalate dehydratase small subunit, gene leuD (Sbal223_0414), UniProt B8E4K7, EC 4.2.1.33
  (2R,3S)-3-isopropylmalate = (2S)-2-isopropylmalate [RHEA:32287]
  Evidence for the pathway: by sequence model

Pathway: L-leucine biosynthesis (amino-acid biosynthesis) in Shewanella baltica (strain OS223).
